Bacterial effectors that target and manipulate the innate immune and inflammatory pathways
Bacteria Fighting Back – How Pathogens Target and Subvert the Host Innate Immune System. L. Evan Reddick, et al. Mol Cell. ;54(2):321-328. PMC4023866, F1

Bacterial effectors that target and manipulate the innate immune and inflammatory pathways. Upon LPS stimulation, the TLR4 dimer associates with MD2 and forms a complex with CD14 to signal through the cytoplasmic tails of TLR4. Stimulated TLR4 binds MyD88 and Mal (also TIRAP), which recruits IRAK1/4, TRAF6, and TRICA1 to stimulate inflammatory cell survival pathways (MAPK and NF-κB). Bacterial effector proteins inhibit this process in many different ways. MprF, from Staphylococcus aureus, repels cationic defensin peptides electrostatically. ClpX proteolytically degrades defensin molecules. The M1 protein binds and sequesters the AMP LL-37. YopK shields the Type III translocon from being recognized by host intracellular sensors. Tir, while functioning to maintain intimate contact between A/E pathogens and host, also utilizes ITIM-like motifs to downregulate TLR signaling. OspF possesses phosphothreonine lyase activity, which potently downregulates the MAPK cascade through covalent modification. OspI prevents TRAF6 auto-polyubiquitinylation to reduce NF-κB signaling. YopJ is an acetyl transferase that targets the MAPK pathway and also has activity against TAK1. LF cleaves the amino terminus of MAPKK1/2. AvrA inhibits the JNK pathway through acetyltransferase activity toward MAPKKs. IpaH9.8 targets the NEMO complex for proteasomal degradation. OspG binds to ubiquitinylated E2 enzymes to prevent the eventual ubiquitinylation of IκBα. NleC is a protease that degrades the p65 subunit of NF-κB. NleE modifies TAB2 and TAB3 to regulate NF-κB signaling.

Candidate Homo sapiens genes, from OCR of the figure and alias matching: TLR4, CLPX, CD14, TAB2, TAB1, TRAF6
